Organism: Homo sapiens
Source: DisGeNet, disease

Members (6):
1. EPOR, GH1, HBA2, HBB, JAK2, SLC30A10

Category: Polycythemia